Spliceosome, B complex
Homo sapiens, CORUM

Pre-mRNA splicing is executed by the spliceosome, which undergoes an ordered process of assembly and activation prior to catalysis.

Functions: mRNA splicing, via spliceosome; spliceosomal complex
Cell line: in vitro
Purification: cosedimentation through density gradient; electron microscopy; affinity technology
Reference: PMID 30315277

Subunits (43):
- EFTUD2 (elongation factor Tu GTP binding domain containing 2): 116 kDa U5 small nuclear ribonucleoprotein component
- LSM2 (LSM2 homolog, U6 small nuclear RNA and mRNA degradation associated): U6 snRNA-associated Sm-like protein LSm2
- LSM3 (LSM3 homolog, U6 small nuclear RNA and mRNA degradation associated): U6 snRNA-associated Sm-like protein LSm3
- LSM4 (LSM4 homolog, U6 small nuclear RNA and mRNA degradation associated): U6 snRNA-associated Sm-like protein LSm4
- LSM5 (LSM5 homolog, U6 small nuclear RNA and mRNA degradation associated): U6 snRNA-associated Sm-like protein LSm5
- LSM6 (LSM6 homolog, U6 small nuclear RNA and mRNA degradation associated): U6 snRNA-associated Sm-like protein LSm6
- LSM7 (LSM7 homolog, U6 small nuclear RNA and mRNA degradation associated): U6 snRNA-associated Sm-like protein LSm7
- LSM8 (LSM8 homolog, U6 small nuclear RNA associated): U6 snRNA-associated Sm-like protein LSm8
- MFAP1 (microfibril associated protein 1): Microfibrillar-associated protein 1
- PHF5A (PHD finger protein 5A): PHD finger-like domain-containing protein 5A
- PPIH (peptidylprolyl isomerase H): Peptidyl-prolyl cis-trans isomerase H
- PRPF3 (pre-mRNA processing factor 3): U4/U6 small nuclear ribonucleoprotein Prp3
- PRPF31 (pre-mRNA processing factor 31): U4/U6 small nuclear ribonucleoprotein Prp31
- PRPF38A (pre-mRNA processing factor 38A): Pre-mRNA-splicing factor 38A
- PRPF4 (pre-mRNA splicing tri-snRNP complex factor PRPF4): U4/U6 small nuclear ribonucleoprotein Prp4
- PRPF6 (pre-mRNA processing factor 6): Pre-mRNA-processing factor 6
- PRPF8 (pre-mRNA processing factor 8): Pre-mRNA-processing-splicing factor 8
- SART1 (spliceosome associated factor 1, recruiter of U4/U6.U5 tri-snRNP): U4/U6.U5 tri-snRNP-associated protein 1
- SF3A1 (splicing factor 3a subunit 1): Splicing factor 3A subunit 1
- SF3A2 (splicing factor 3a subunit 2): Splicing factor 3A subunit 2
- SF3A3 (splicing factor 3a subunit 3): Splicing factor 3A subunit 3
- SF3B1 (splicing factor 3b subunit 1): Splicing factor 3B subunit 1
- SF3B2 (splicing factor 3b subunit 2): Splicing factor 3B subunit 2
- SF3B3 (splicing factor 3b subunit 3): Splicing factor 3B subunit 3
- SF3B4 (splicing factor 3b subunit 4): Splicing factor 3B subunit 4
- SF3B6 (splicing factor 3b subunit 6): Splicing factor 3B subunit 6
- SMU1 (SMU1 DNA replication regulator and spliceosomal factor): WD40 repeat-containing protein SMU1
- SNRNP200 (small nuclear ribonucleoprotein U5 subunit 200): U5 small nuclear ribonucleoprotein 200 kDa helicase
- SNRNP40 (small nuclear ribonucleoprotein U5 subunit 40): U5 small nuclear ribonucleoprotein 40 kDa protein
- SNRPA1 (small nuclear ribonucleoprotein polypeptide A'): U2 small nuclear ribonucleoprotein A'
- SNRPB (small nuclear ribonucleoprotein polypeptides B and B1): Small nuclear ribonucleoprotein-associated proteins B and B'
- SNRPB2 (small nuclear ribonucleoprotein polypeptide B2): U2 small nuclear ribonucleoprotein B''
- SNRPD1 (small nuclear ribonucleoprotein D1 polypeptide): Small nuclear ribonucleoprotein Sm D1
- SNRPD2 (small nuclear ribonucleoprotein D2 polypeptide): Small nuclear ribonucleoprotein Sm D2
- SNRPD3 (small nuclear ribonucleoprotein D3 polypeptide): Small nuclear ribonucleoprotein Sm D3
- SNRPE (small nuclear ribonucleoprotein polypeptide E): Small nuclear ribonucleoprotein E
- SNRPF (small nuclear ribonucleoprotein polypeptide F): Small nuclear ribonucleoprotein F
- SNRPG (small nuclear ribonucleoprotein polypeptide G): Small nuclear ribonucleoprotein G
- SNU13 (small nuclear ribonucleoprotein 13): NHP2-like protein 1
- TXNL4A (thioredoxin like 4A): Thioredoxin-like protein 4A
- UBL5 (ubiquitin like 5): Ubiquitin-like protein 5
- WBP4 (WW domain binding protein 4): WW domain-binding protein 4
- ZMAT2 (zinc finger matrin-type 2): Zinc finger matrin-type protein 2
